Organism: Saccharolobus islandicus (strain M.14.25 / Kamchatka #1) (Sulfolobus islandicus)

Member: Geranylgeranylglyceryl phosphate synthase, gene M1425_1879, UniProt C3MY66, EC 2.5.1.41
  sn-glycerol 1-phosphate + (2E,6E,10E)-geranylgeranyl diphosphate = sn-3-O-(geranylgeranyl)glycerol 1-phosphate + diphosphate [RHEA:23404]
  Cofactors: Mg(2+)
  Location: Cytoplasm
  Function: Prenyltransferase that catalyzes the transfer of the geranylgeranyl moiety of geranylgeranyl diphosphate (GGPP) to the C3 hydroxyl of sn-glycerol-1-phosphate (G1P). This reaction is the first ether-bond-formation step in the biosynthesis of archaeal membrane lipids.
  Evidence for the pathway: by sequence model
Member: CDP-archaeol synthase, gene carS (M1425_1364), UniProt C3MVC3, EC 2.7.7.67
  2,3-bis-O-(geranylgeranyl)-sn-glycerol 1-phosphate + CTP + H(+) = CDP-2,3-bis-O-(geranylgeranyl)-sn-glycerol + diphosphate [RHEA:25690]
  Cofactors: Mg(2+)
  Location: Cell membrane; Multi-pass membrane protein
  Evidence for the pathway: by sequence model
Member: Glycerol-1-phosphate dehydrogenase [NAD(P)+], gene egsA (M1425_1382), UniProt C3MVE1, EC 1.1.1.261
  sn-glycerol 1-phosphate + NAD(+) = dihydroxyacetone phosphate + NADH + H(+) [RHEA:21412]
  sn-glycerol 1-phosphate + NADP(+) = dihydroxyacetone phosphate + NADPH + H(+) [RHEA:21416]
  Cofactors: Zn(2+)
  Location: Cytoplasm
  Evidence for the pathway: by sequence model

Pathway: glycerophospholipid metabolism (membrane lipid metabolism) in Saccharolobus islandicus (strain M.14.25 / Kamchatka #1) (Sulfolobus islandicus).
